# Tabersonine + NADPH + H+ + Oxygen <=> Lochnericine + NADP+ + H2O
KEGG reaction R05866

Equation
Tabersonine + NADPH + H+ + Oxygen <=> Lochnericine + NADP+ + H2O

Compounds
H2O (C00001, H2O)
NADPH (C00005, C21H30N7O17P3)
NADP+ (C00006, C21H29N7O17P3)
Oxygen (C00007, O2)
H+ (C00080, H)
Tabersonine (C09244, C21H24N2O2)
Lochnericine (C11676, C21H24N2O3)

Substrate-product pairs
NADPH / NADP+ (RC00001)
Tabersonine / Lochnericine (RC01642)

Pathways
Indole alkaloid biosynthesis (map00901)

Comment
Tabersonine 6,7-epoxidase, cytochrome P-450, NADPH, O2

Cross-references
RHEA: 61059
